(1H-pyrrole-2-carbonyl)-[peptidyl-carrier protein] + bromide + FADH2 + O2 = (5-bromo-1H-pyrrole-2-carbonyl)-[peptidyl-carrier protein] + FAD + 2 H2O
Rhea reaction RHEA:56472

Left side:
- (1H-pyrrole-2-carbonyl)-[peptidyl-carrier protein]: GENERIC:14110; reactive part O-[S-(1H-pyrrole-2-carbonyl)pantetheine-4'-phosphoryl]serine residue (CHEBI:138623)
- bromide: CHEBI:15858; formula Br, charge -1; SMILES [Br-]
- FADH2 [FADH2(2−)]: CHEBI:58307; formula C27H33N9O15P2, charge -2; SMILES Cc1cc2c(cc1C)N(C[C@H](O)[C@H](O)[C@H](O)COP(=O)([O-])OP(=O)([O-])OC[C@H]1O[C@@H](n3cnc4c(N)ncnc43)[C@H](O)[C@@H]1O)c1[nH]c(=O)[nH]c(=O)c1N2
- O2 [dioxygen]: CHEBI:15379; formula O2, charge 0; SMILES O=O
Right side:
- (5-bromo-1H-pyrrole-2-carbonyl)-[peptidyl-carrier protein]: GENERIC:14548; reactive part O-[S-(5-bromopyrrole-2-carbonyl)pantetheine-4'-phosphoryl]serine residue (CHEBI:140454)
- FAD [FAD(3−)]: CHEBI:57692; formula C27H30N9O15P2, charge -3; SMILES Cc1cc2nc3c(=O)[n-]c(=O)nc-3n(C[C@H](O)[C@H](O)[C@H](O)COP(=O)([O-])OP(=O)([O-])OC[C@H]3O[C@@H](n4cnc5c(N)ncnc54)[C@H](O)[C@@H]3O)c2cc1C
- 2 x H2O [water]: CHEBI:15377; formula H2O, charge 0; SMILES O
Reaction SMILES (left to right): *N[C@@H](COP(=O)([O-])OCC(C)(C)[C@@H](O)C(=O)NCCC(=O)NCCSC(=O)C1=CC=CN1)C(*)=O.[Br-].CC1=CC2=C(C=C1C)N(C[C@H](O)[C@H](O)[C@H](O)COP(=O)([O-])OP(=O)([O-])OC[C@H]1O[C@@H](N3C=NC4=C3N=CN=C4N)[C@H](O)[C@@H]1O)C1=C(N2)C(=O)NC(=O)N1.O=O>>*N[C@@H](COP(=O)([O-])OCC(C)(C)[C@@H](O)C(=O)NCCC(=O)NCCSC(=O)C1=CC=C(Br)N1)C(*)=O.CC1=CC2=C(C=C1C)N(C[C@H](O)[C@H](O)[C@H](O)COP(=O)([O-])OP(=O)([O-])OC[C@H]1O[C@@H](N3C=NC4=C3N=CN=C4N)[C@H](O)[C@@H]1O)C1=NC(=O)[N-]C(=O)C1=N2.[H]O[H].[H]O[H]
Status: approved, chemically balanced.
Cross-references: MetaCyc RXN-19094; KEGG R12027
Comment: RHEA:56472 part of RHEA:56468

Enzymes curated in Swiss-Prot (1 proteins, 1 organisms):
- Pseudoalteromonas luteoviolacea (strain 2ta16): bmp2, 1H-pyrrole-2-carbonyl-[peptidyl-carrier protein] brominase (V4HJ70; physiological direction left-to-right; experimental; PMID:24974229)

Literature: PMID:24974229
